Organism: Homo sapiens
Type: enzyme
Location: Cell membrane; Single-pass type II membrane protein
General function: Translation, ribosomal structure and biogenesis
Specific function: Involved in cell-matrix and cell-cell adhesion interactions that are required for normal development. May participate in the linkage between muscle fiber and basement membrane. May play a role in endochondral ossification of bone and branching morphogenesis of lung. Binds heparin
Domains: Collagen; (PF01391)

Associated metabolites:
Simvastatin; Atorvastatin

References:
PMID 15164054, PMID 11956183, PMID 11013208, PMID 1698771, PMID 3547403, PMID 2459707, PMID 1447209, PMID 1447210, PMID 8246446, PMID 10865988

Protein: Collagen alpha-1(XIII) chain (gene COL13A1, UniProt Q5TAT6, HMDBP02699, locus 10q22); also called COLXIIIA1